EGFR downregulation
Signed pathway graph from Reactome. Organism: Homo sapiens.

ATP activates or gives rise to (+) EGF:Phospho-EGFR (Y1045) dimer:Phospho-CBL; ADP; EGF:Phospho-EGFR (Y1045) dimer:Phospho-CBL:GRB2
SH3KBP1 is released or formed from EGF:Phospho-EGFR (Y1045) dimer:CBL:CIN85, Cool/Pix:CDC42-GTP
EGF:Phospho-EGFR (Y1045) dimer:CBL:Cool/Pix:CDC42-GTP is a complex of EGF:Phospho-EGFR (Y1045) dimer:CBL:CIN85, Cool/Pix:CDC42-GTP
Cool/Pix Ubiquitinated:CDC42-GTP is a complex of UniProt:P62988 RPS27A subunit 1 76 subunit 1 76 1-76, UniProt:P62988 RPS27A subunit 1 76 1-76, EGF:Phospho-EGFR (Y1045) dimer:CBL:Cool/Pix:CDC42-GTP
EGF:Phospho-EGFR (Y1045) dimer:CBL is a complex of UniProt:P62988 RPS27A subunit 1 76 subunit 1 76 1-76, UniProt:P62988 RPS27A subunit 1 76 1-76, EGF:Phospho-EGFR (Y1045) dimer:CBL:Cool/Pix:CDC42-GTP, EGF:Phospho-EGFR (Y1045) dimer, UniProt:P22681 CBL
EGF:Phospho-EGFR (Y1045) dimer:CBL activates or gives rise to (+) ADP; EGF:Phospho-EGFR (Y1045) dimer:Phospho-CBL
EGF:Phospho-EGFR (Y1045) dimer Ubiquitinated:Phospho-CBL is a complex of UniProt:P62988 RPS27A subunit 1 76 subunit 1 76 1-76, UniProt:P62988 RPS27A subunit 1 76 1-76, EGF:Phospho-EGFR (Y1045) dimer:Phospho-CBL
EGF:Phospho-EGFR (Y1045) dimer:Phospho-CBL:CIN85:Endophilin:Epsin:Eps15R:Eps15 complex is a complex of EPN1, CIN85:Endophilin, EGF:Phospho-EGFR (Y1045) dimer:Phospho-CBL, EPS15L1, Eps15:HGS:STAM
EGF:Phospho-EGFR (Y1045) dimer:Phospho-CBL:CIN85 ubiquitinated:Endophilin:Epsin:Eps15R:Eps15 complex is a complex of EGF:Phospho-EGFR (Y1045) dimer:Phospho-CBL:CIN85:Endophilin:Epsin:Eps15R:Eps15 complex, UniProt:P62988 RPS27A subunit 1 76 1-76
EGF:Phospho-EGFR (Y1045) dimer:Phospho-CBL:CIN85-Sprouty:Endophilin:Epsin:Eps15R:Eps15 complex is a complex of EGF:Phospho-EGFR (Y1045) dimer:Phospho-CBL:CIN85:Endophilin:Epsin:Eps15R:Eps15 complex, Sprouty
CBL:Cool/Pix:CDC42-GTP is a complex of Cdc42-GTP, CBL:Cool/Pix
EGF:Phospho-EGFR (Y1045) dimer:CBL:Phospho-Sprouty ubiquitinated is a complex of Sprouty, EGF:Phospho-EGFR (Y1045) dimer:Phospho-CBL, UniProt:P62988 RPS27A subunit 1 76 1-76, EGF:Phospho-EGFR dimer:CBL:Phospho-Sprouty
CBL:Sprouty is a complex of UniProt:P22681 CBL, SPRY2
CBL:GRB2 is a complex of UniProt:P62993-1 GRB2, UniProt:P22681 CBL
EGF:Phospho-EGFR (Y1045) dimer:CBL:GRB2 is a complex of EGF:Phospho-EGFR (Y1045) dimer, CBL:GRB2
EGF:Phospho-EGFR (Y1045) dimer:CBL:GRB2 activates or gives rise to (+) ADP; EGF:Phospho-EGFR (Y1045) dimer:Phospho-CBL:GRB2
EGF:Phospho-EGFR (Y1045) dimer Ubiquitinated:Phospho-CBL:GRB2 is a complex of UniProt:P62988 RPS27A subunit 1 76 subunit 1 76 1-76, UniProt:P62988 RPS27A subunit 1 76 1-76, EGF:Phospho-EGFR (Y1045) dimer:Phospho-CBL:GRB2
EGF:Phospho-EGFR (Y1045) dimer:Phospho-CBL:GRB2:CIN85:Endophilin is a complex of EGF:Phospho-EGFR (Y1045) dimer:Phospho-CBL:GRB2, CIN85:Endophilin
EGF:Phospho-EGFR (Y1045) dimer:Phospho-CBL:GRB2:CIN85:Endophilin:Epsin:Eps15R:Eps15 complex:Clathrin is a complex of Eps15:HGS:STAM, EPN1, EPS15L1, EGF:Phospho-EGFR (Y1045) dimer:Phospho-CBL:GRB2:CIN85:Endophilin, Adaptor protein 2 complex, PIP2, Clathrin

Genes (10): CBL, EGF, EPN1, EPS15L1, GRB2, HGS, RPS27A, SH3KBP1, SPRY2, STAM